thiosulfate oxidation III (multienzyme complex) (MetaCyc pathway; reactions matched in BKMS-react)

- L-cysteine S-thiosulfotransferase (EC 2.8.5.2): [SoxY protein]-L-cysteine + thiosulfate + oxidized c-type cytochrome = [SoxY protein]-S-sulfosulfanyl-L-cysteine + reduced c-type cytochrome + H+
   note: natural substrates, generic, protein
   ids: MetaCyc RXN-11951
- L-cysteine S-thiosulfotransferase (EC 2.8.5.2): [SoxY protein]-S-sulfanyl-L-cysteine + thiosulfate + oxidized c-type cytochrome = [SoxY protein]-S-(2-sulfodisulfanyl)-L-cysteine + reduced c-type cytochrome + H+
   note: natural substrates, generic, protein
   ids: MetaCyc RXN-18796
- S-disulfanyl-L-cysteine oxidoreductase (EC 1.8.2.6): [SoxY protein]-S-disulfanyl-L-cysteine + H2O + oxidized c-type cytochrome = [SoxY protein]-S-sulfosulfanyl-L-cysteine + reduced c-type cytochrome + H+
   note: natural substrates, generic, protein
   ids: MetaCyc RXN-18798
- S-sulfosulfanyl-L-cysteine sulfohydrolase (EC 3.1.6.20): [SoxY protein]-S-sulfosulfanyl-L-cysteine + H2O <=> [SoxY protein]-S-sulfanyl-L-cysteine + Sulfate
   note: natural substrates, protein
   ids: MetaCyc RXN-11952; BRENDA BR52421
- S-sulfosulfanyl-L-cysteine sulfohydrolase (EC 3.1.6.20): [SoxY protein]-S-(2-sulfodisulfanyl)-L-cysteine + H2O <=> [SoxY protein]-S-disulfanyl-L-cysteine + Sulfate
   note: natural substrates, protein
   ids: MetaCyc RXN-18797; BRENDA BR52422
Gene names in square brackets are Swiss-Prot proteins with that EC number.